Tetrahydrofolate biosynthesis in Encephalitozoon cuniculi (strain GB-M1) (Microsporidian parasite)

Class: Cofactor biosynthesis

Sub-pathway: 5,6,7,8-tetrahydrofolate from 7,8-dihydrofolate
Step 1 of 1: Dihydrofolate reductase, gene DHFR-1 (ECU01_0170), UniProt O62583, EC 1.5.1.3
  (6S)-5,6,7,8-tetrahydrofolate + NADP(+) = 7,8-dihydrofolate + NADPH + H(+) [RHEA:15009]
  Function: Key enzyme in folate metabolism. Catalyzes an essential reaction for de novo glycine and purine synthesis, and for DNA precursor synthesis (By similarity).
